lipopolysaccharide, Escherichia coli O111 B4 (part 11 of 12)
Mus musculus, Comparative Toxicogenomics Database, MeSH C440499

- Tamoxifen inhibits the reaction [bisphenol A inhibits the reaction [[lipopolysaccharide, Escherichia coli O111 B4 results in increased nitric oxide biosynthetic process] which results in increased secretion of Nitric Oxide]], in RAW 264.7 Cells (PMID 31416231)
- Tamoxifen inhibits the reaction [Estradiol inhibits the reaction [[lipopolysaccharide, Escherichia coli O111 B4 results in increased nitric oxide biosynthetic process] which results in increased secretion of Nitric Oxide]], in RAW 264.7 Cells (PMID 31416231)
- TOLLIP protein affects the reaction [Quercetin inhibits the reaction [lipopolysaccharide, Escherichia coli O111 B4 results in increased nitric oxide biosynthetic process]], in RAW 264.7 Cells (PMID 23353651)
- ALDH2 protein affects the reaction [[[Formaldehyde affects the susceptibility to lipopolysaccharide, Escherichia coli O111 B4] which affects nitric oxide metabolic process] which affects the abundance of Nitric Oxide], in Macrophages (PMID 37638564)
- ALDH2 protein affects the reaction [[[Formaldehyde affects the susceptibility to lipopolysaccharide, Escherichia coli O111 B4] which affects nitric oxide metabolic process] which affects the abundance of Nitric Oxide], in RAW 264.7 Cells (PMID 37638564)
- biochanin A inhibits the reaction [[lipopolysaccharide, Escherichia coli O111 B4 affects nitric oxide metabolic process] which results in increased abundance of Nitrites], in RAW 264.7 Cells (PMID 38764152)
- [Formaldehyde affects the susceptibility to lipopolysaccharide, Escherichia coli O111 B4] which affects nitric oxide metabolic process, in Macrophages (PMID 37638564)
- [Formaldehyde affects the susceptibility to lipopolysaccharide, Escherichia coli O111 B4] which affects nitric oxide metabolic process, in RAW 264.7 Cells (PMID 37638564)
- [[Formaldehyde affects the susceptibility to lipopolysaccharide, Escherichia coli O111 B4] which affects nitric oxide metabolic process] which affects the abundance of Nitric Oxide, in Macrophages (PMID 37638564)
- [[Formaldehyde affects the susceptibility to lipopolysaccharide, Escherichia coli O111 B4] which affects nitric oxide metabolic process] which affects the abundance of Nitric Oxide, in RAW 264.7 Cells (PMID 37638564)
- lipopolysaccharide, Escherichia coli O111 B4 affects nitric oxide metabolic process, in RAW 264.7 Cells (PMID 32677756, 38764152)
- [lipopolysaccharide, Escherichia coli O111 B4 affects nitric oxide metabolic process] which results in increased abundance of Nitrites, in RAW 264.7 Cells (PMID 32677756, 38764152)
- lipopolysaccharide, Escherichia coli O111 B4 results in increased nitric oxide metabolic process, in Foot, Skin (PMID 25980587)
- pipoxolan inhibits the reaction [[lipopolysaccharide, Escherichia coli O111 B4 affects nitric oxide metabolic process] which results in increased abundance of Nitrites], in RAW 264.7 Cells (PMID 32677756)
- SYP-5 compound affects the reaction [ALDH2 protein affects the reaction [[[Formaldehyde affects the susceptibility to lipopolysaccharide, Escherichia coli O111 B4] which affects nitric oxide metabolic process] which affects the abundance of Nitric Oxide]], in RAW 264.7 Cells (PMID 37638564)
- SYP-5 compound affects the reaction [[[Formaldehyde affects the susceptibility to lipopolysaccharide, Escherichia coli O111 B4] which affects nitric oxide metabolic process] which affects the abundance of Nitric Oxide], in RAW 264.7 Cells (PMID 37638564)
- vinpocetine inhibits the reaction [lipopolysaccharide, Escherichia coli O111 B4 results in increased nitric oxide metabolic process], in Foot, Skin (PMID 25980587)
- lipopolysaccharide, Escherichia coli O111 B4 results in increased nitric oxide production involved in inflammatory response, in Adrenal Glands (PMID 27052214)
- Resveratrol inhibits the reaction [lipopolysaccharide, Escherichia coli O111 B4 results in increased nitric oxide production involved in inflammatory response], in Adrenal Glands (PMID 27052214)
- 2',4'-dihydroxy-6'-methoxy-3',5'-dimethylchalcone inhibits the reaction [lipopolysaccharide, Escherichia coli O111 B4 results in increased nitric oxide transport], in RAW 264.7 Cells, Extracellular Space (PMID 31029725)
- 2',4'-dihydroxy-6'-methoxy-3',5'-dimethylchalcone inhibits the reaction [[lipopolysaccharide, Escherichia coli O111 B4 results in increased nitric oxide transport] which results in increased secretion of Nitric Oxide], in RAW 264.7 Cells, Extracellular Space (PMID 31029725)
- [3,4-di-O-caffeoylquinic acid co-treated with 3,5-dicaffeoylquinic acid co-treated with 4,5-dicaffeoyl quinic acid] inhibits the reaction [[lipopolysaccharide, Escherichia coli O111 B4 results in increased nitric oxide transport] which results in increased secretion of Nitric Oxide], in RAW 264.7 Cells (PMID 30654100)
- diallyl disulfide inhibits the reaction [[lipopolysaccharide, Escherichia coli O111 B4 affects nitric oxide transport] which results in increased secretion of Nitric Oxide], in RAW 264.7 Cells (PMID 34896185)
- lipopolysaccharide, Escherichia coli O111 B4 affects nitric oxide transport, in RAW 264.7 Cells (PMID 34896185)
- [lipopolysaccharide, Escherichia coli O111 B4 affects nitric oxide transport] which results in increased secretion of Nitric Oxide, in RAW 264.7 Cells (PMID 34896185)
- lipopolysaccharide, Escherichia coli O111 B4 results in increased nitric oxide transport, in RAW 264.7 Cells (PMID 30654100)
- lipopolysaccharide, Escherichia coli O111 B4 results in increased nitric oxide transport, in RAW 264.7 Cells, Extracellular Space (PMID 31029725)
- lipopolysaccharide, Escherichia coli O111 B4 results in increased nitric oxide transport, in Bone Marrow, Macrophages, Cells, Cultured, Extracellular Space (PMID 31029725)
- [lipopolysaccharide, Escherichia coli O111 B4 results in increased nitric oxide transport] which results in increased secretion of Nitric Oxide, in RAW 264.7 Cells (PMID 30654100)
- [lipopolysaccharide, Escherichia coli O111 B4 results in increased nitric oxide transport] which results in increased secretion of Nitric Oxide, in RAW 264.7 Cells, Extracellular Space (PMID 31029725)
- NFE2L2 protein affects the reaction [diallyl disulfide inhibits the reaction [[lipopolysaccharide, Escherichia coli O111 B4 affects nitric oxide transport] which results in increased secretion of Nitric Oxide]], in RAW 264.7 Cells (PMID 34896185)
- NFE2L2 protein affects the reaction [[lipopolysaccharide, Escherichia coli O111 B4 affects nitric oxide transport] which results in increased secretion of Nitric Oxide], in RAW 264.7 Cells (PMID 34896185)
- Plant Extracts inhibits the reaction [lipopolysaccharide, Escherichia coli O111 B4 results in increased nitric oxide transport], in RAW 264.7 Cells, Extracellular Space (PMID 31029725)
- Plant Extracts inhibits the reaction [lipopolysaccharide, Escherichia coli O111 B4 results in increased nitric oxide transport], in Bone Marrow, Macrophages, Cells, Cultured, Extracellular Space (PMID 31029725)
- Plant Extracts inhibits the reaction [[lipopolysaccharide, Escherichia coli O111 B4 results in increased nitric oxide transport] which results in increased secretion of Nitric Oxide], in RAW 264.7 Cells, Extracellular Space (PMID 31029725)
- tin protoporphyrin IX inhibits the reaction [Plant Extracts inhibits the reaction [lipopolysaccharide, Escherichia coli O111 B4 results in increased nitric oxide transport]], in Bone Marrow, Macrophages, Cells, Cultured, Extracellular Space (PMID 31029725)
- tin protoporphyrin IX inhibits the reaction [Plant Extracts inhibits the reaction [[lipopolysaccharide, Escherichia coli O111 B4 results in increased nitric oxide transport] which results in increased secretion of Nitric Oxide]], in Bone Marrow, Macrophages, Cells, Cultured, Extracellular Space (PMID 31029725)
- 2-(7-(3,4-dimethoxyphenyl)imidazo(1,2-c)pyrimidin-5-ylamino)nicotinamide inhibits the reaction [[lipopolysaccharide, Escherichia coli O111 B4 affects nitrite transport] which results in increased export of Nitrites], in Microglia, Cell Line, Extracellular Fluid (PMID 35681471)
- lipopolysaccharide, Escherichia coli O111 B4 affects nitrite transport, in Microglia, Cell Line, Extracellular Fluid (PMID 35681471)
- [lipopolysaccharide, Escherichia coli O111 B4 affects nitrite transport] which results in increased export of Nitrites, in Microglia, Cell Line, Extracellular Fluid (PMID 35681471)
- [lipopolysaccharide, Escherichia coli O111 B4 co-treated with Adenosine Triphosphate] results in increased NLRP3 inflammasome complex assembly, in Bone Marrow, Macrophages, Cells, Cultured (PMID 36577999)
- [lipopolysaccharide, Escherichia coli O111 B4 co-treated with Imiquimod] results in increased NLRP3 inflammasome complex assembly, in Bone Marrow, Macrophages, Cells, Cultured (PMID 36577999)
- [lipopolysaccharide, Escherichia coli O111 B4 co-treated with Nigericin] results in increased NLRP3 inflammasome complex assembly, in Bone Marrow, Macrophages, Cells, Cultured (PMID 36577999)
- [lipopolysaccharide, Escherichia coli O111 B4 co-treated with Uric Acid] results in increased NLRP3 inflammasome complex assembly, in Bone Marrow, Macrophages, Cells, Cultured (PMID 36577999)
- lonidamine inhibits the reaction [[lipopolysaccharide, Escherichia coli O111 B4 co-treated with Adenosine Triphosphate] results in increased NLRP3 inflammasome complex assembly], in Bone Marrow, Macrophages, Cells, Cultured (PMID 36577999)
- [lipopolysaccharide, Escherichia coli O111 B4 co-treated with Okadaic Acid co-treated with Fingolimod Hydrochloride] results in decreased nucleus organization, in Microglia, Cell Line, Transformed (PMID 33069748)
- Memantine inhibits the reaction [[lipopolysaccharide, Escherichia coli O111 B4 co-treated with Okadaic Acid co-treated with Fingolimod Hydrochloride] results in decreased nucleus organization], in Microglia, Cell Line, Transformed (PMID 33069748)
- [Galactose co-treated with lipopolysaccharide, Escherichia coli O111 B4] affects p38MAPK cascade (PMID 23535186)
- scoparone inhibits the reaction [[Galactose co-treated with lipopolysaccharide, Escherichia coli O111 B4] affects p38MAPK cascade] (PMID 23535186)
- [LRCH4 protein results in increased plasma membrane raft organization] which affects the localization of lipopolysaccharide, Escherichia coli O111 B4, in RAW 264.7 Cells (PMID 30523158)
- [lipopolysaccharide, Escherichia coli O111 B4 co-treated with Okadaic Acid co-treated with Fingolimod Hydrochloride] results in increased positive regulation of apoptotic process, in Microglia, Cell Line, Transformed (PMID 33069748)
- lipopolysaccharide, Escherichia coli O111 B4 results in increased positive regulation of cell death, in RAW 264.7 Cells (PMID 28606428)
- lipopolysaccharide, Escherichia coli O111 B4 results in decreased positive regulation of cell population proliferation, in RAW 264.7 Cells (PMID 28606428)
- lipopolysaccharide, Escherichia coli O111 B4 results in increased positive regulation of cellular extravasation, in Peritoneal Cavity, Leukocytes (PMID 26298005)
- lipopolysaccharide, Escherichia coli O111 B4 results in increased positive regulation of cellular extravasation, in Adrenal Glands (PMID 27052214)
- lipopolysaccharide, Escherichia coli O111 B4 results in increased positive regulation of cellular extravasation, in Lung, Leukocytes (PMID 30523158)
- LRCH4 protein promotes the reaction [lipopolysaccharide, Escherichia coli O111 B4 results in increased positive regulation of cellular extravasation], in Lung, Leukocytes (PMID 30523158)
- Methylthiouracil inhibits the reaction [lipopolysaccharide, Escherichia coli O111 B4 results in increased positive regulation of cellular extravasation], in Peritoneal Cavity, Leukocytes (PMID 26298005)
- Resveratrol inhibits the reaction [lipopolysaccharide, Escherichia coli O111 B4 results in increased positive regulation of cellular extravasation], in Adrenal Glands (PMID 27052214)
- lipopolysaccharide, Escherichia coli O111 B4 results in increased positive regulation of corticosterone secretion, in Plasma (PMID 27052214)
- Resveratrol inhibits the reaction [lipopolysaccharide, Escherichia coli O111 B4 results in increased positive regulation of corticosterone secretion], in Plasma (PMID 27052214)
- GSK-J4 inhibits the reaction [lipopolysaccharide, Escherichia coli O111 B4 results in increased positive regulation of cytokine production involved in inflammatory response], in Serum (PMID 36537648)
- lipopolysaccharide, Escherichia coli O111 B4 results in increased positive regulation of cytokine production involved in inflammatory response, in Serum (PMID 36537648)
- Glycyrrhetinic Acid inhibits the reaction [lipopolysaccharide, Escherichia coli O111 B4 results in increased positive regulation of DNA-binding transcription factor activity], in RAW 264.7 Cells (PMID 28213090)
- IRAK3 protein promotes the reaction [Glycyrrhetinic Acid inhibits the reaction [lipopolysaccharide, Escherichia coli O111 B4 results in increased positive regulation of DNA-binding transcription factor activity]], in RAW 264.7 Cells (PMID 28213090)
- lipopolysaccharide, Escherichia coli O111 B4 results in increased positive regulation of DNA-binding transcription factor activity, in RAW 264.7 Cells (PMID 28213090)
- lipopolysaccharide, Escherichia coli O111 B4 results in increased positive regulation of ERK1 and ERK2 cascade, in Macrophages, Cell Line (PMID 23690655)
- lipopolysaccharide, Escherichia coli O111 B4 results in decreased positive regulation of glutathione peroxidase activity, in Lung (PMID 26213241)
- [lipopolysaccharide, Escherichia coli O111 B4 results in decreased positive regulation of glutathione peroxidase activity] which results in decreased abundance of Glutathione, in Lung (PMID 26213241)
- wogonin inhibits the reaction [lipopolysaccharide, Escherichia coli O111 B4 results in decreased positive regulation of glutathione peroxidase activity], in Lung (PMID 26213241)
- wogonin inhibits the reaction [[lipopolysaccharide, Escherichia coli O111 B4 results in decreased positive regulation of glutathione peroxidase activity] which results in decreased abundance of Glutathione], in Lung (PMID 26213241)
- lipopolysaccharide, Escherichia coli O111 B4 affects positive regulation of I-kappaB kinase/NF-kappaB signaling, in Macrophages, Cell Line (PMID 23597450)
- prunetin inhibits the reaction [lipopolysaccharide, Escherichia coli O111 B4 affects positive regulation of I-kappaB kinase/NF-kappaB signaling], in Macrophages, Cell Line (PMID 23597450)
- lipopolysaccharide, Escherichia coli O111 B4 affects positive regulation of inflammatory response, in Macrophages, Cell Line (PMID 23597450)
- prunetin inhibits the reaction [lipopolysaccharide, Escherichia coli O111 B4 affects positive regulation of inflammatory response], in Macrophages, Cell Line (PMID 23597450)
- [lipopolysaccharide, Escherichia coli O111 B4 co-treated with Galactose] affects positive regulation of interferon-beta production (PMID 23535186)
- scoparone inhibits the reaction [[lipopolysaccharide, Escherichia coli O111 B4 co-treated with Galactose] affects positive regulation of interferon-beta production] (PMID 23535186)
- lipopolysaccharide, Escherichia coli O111 B4 affects positive regulation of interleukin-1 beta production, in Macrophages, Cell Line (PMID 23597450)
- lipopolysaccharide, Escherichia coli O111 B4 affects positive regulation of interleukin-1 beta production, in Serum (PMID 23597450)
- prunetin inhibits the reaction [lipopolysaccharide, Escherichia coli O111 B4 affects positive regulation of interleukin-1 beta production], in Macrophages, Cell Line (PMID 23597450)
- prunetin inhibits the reaction [lipopolysaccharide, Escherichia coli O111 B4 affects positive regulation of interleukin-1 beta production], in Serum (PMID 23597450)
- [Galactose co-treated with lipopolysaccharide, Escherichia coli O111 B4] affects positive regulation of interleukin-6 production, in Serum (PMID 23535186)
- lipopolysaccharide, Escherichia coli O111 B4 affects positive regulation of interleukin-6 production, in Macrophages, Cell Line (PMID 23597450)
- lipopolysaccharide, Escherichia coli O111 B4 affects positive regulation of interleukin-6 production, in Serum (PMID 23597450)
- prunetin inhibits the reaction [lipopolysaccharide, Escherichia coli O111 B4 affects positive regulation of interleukin-6 production], in Macrophages, Cell Line (PMID 23597450)
- prunetin inhibits the reaction [lipopolysaccharide, Escherichia coli O111 B4 affects positive regulation of interleukin-6 production], in Serum (PMID 23597450)
- scoparone inhibits the reaction [[Galactose co-treated with lipopolysaccharide, Escherichia coli O111 B4] affects positive regulation of interleukin-6 production], in Serum (PMID 23535186)
- alpha-chaconine inhibits the reaction [lipopolysaccharide, Escherichia coli O111 B4 results in increased positive regulation of JNK cascade], in Macrophages, Cell Line (PMID 25913072)
- alpha-chaconine inhibits the reaction [[lipopolysaccharide, Escherichia coli O111 B4 results in increased positive regulation of JNK cascade] which results in increased expression of IL6 mRNA], in Macrophages, Cell Line (PMID 25913072)
- alpha-chaconine inhibits the reaction [[lipopolysaccharide, Escherichia coli O111 B4 results in increased positive regulation of JNK cascade] which results in increased expression of IL6 protein], in Macrophages, Cell Line (PMID 25913072)
- alpha-chaconine inhibits the reaction [[lipopolysaccharide, Escherichia coli O111 B4 results in increased positive regulation of JNK cascade] which results in increased expression of TNF mRNA], in Macrophages, Cell Line (PMID 25913072)
- alpha-chaconine inhibits the reaction [[lipopolysaccharide, Escherichia coli O111 B4 results in increased positive regulation of JNK cascade] which results in increased expression of TNF protein], in Macrophages, Cell Line (PMID 25913072)
- lipopolysaccharide, Escherichia coli O111 B4 results in increased positive regulation of JNK cascade, in Macrophages, Cell Line (PMID 23690655, 25913072)
- [lipopolysaccharide, Escherichia coli O111 B4 results in increased positive regulation of JNK cascade] which results in increased expression of IL6 mRNA, in Macrophages, Cell Line (PMID 25913072)
- [lipopolysaccharide, Escherichia coli O111 B4 results in increased positive regulation of JNK cascade] which results in increased expression of IL6 protein, in Macrophages, Cell Line (PMID 25913072)
- [lipopolysaccharide, Escherichia coli O111 B4 results in increased positive regulation of JNK cascade] which results in increased expression of TNF mRNA, in Macrophages, Cell Line (PMID 25913072)
- [lipopolysaccharide, Escherichia coli O111 B4 results in increased positive regulation of JNK cascade] which results in increased expression of TNF protein, in Macrophages, Cell Line (PMID 25913072)
- lipopolysaccharide, Escherichia coli O111 B4 results in decreased positive regulation of lipid storage, in Adrenal Cortex (PMID 27052214)
- Resveratrol inhibits the reaction [lipopolysaccharide, Escherichia coli O111 B4 results in decreased positive regulation of lipid storage], in Adrenal Cortex (PMID 27052214)
- lipopolysaccharide, Escherichia coli O111 B4 results in increased positive regulation of lymphocyte migration, in Pleural Cavity, B-Lymphocyte Subsets (PMID 23746315)
- [IFNG protein co-treated with lipopolysaccharide, Escherichia coli O111 B4] results in increased positive regulation of macrophage activation, in Kupffer Cells, Cell Line (PMID 35537566)
- lipopolysaccharide, Escherichia coli O111 B4 results in increased positive regulation of membrane permeability, in Peritoneum (PMID 30753810)
- pelargonidin inhibits the reaction [lipopolysaccharide, Escherichia coli O111 B4 results in increased positive regulation of membrane permeability], in Peritoneum (PMID 30753810)
- lipopolysaccharide, Escherichia coli O111 B4 results in increased positive regulation of microglial cell activation, in Hippocampus (PMID 28984087)
- lipopolysaccharide, Escherichia coli O111 B4 results in increased positive regulation of microglial cell activation, in Substantia Nigra (PMID 28984087)
- lipopolysaccharide, Escherichia coli O111 B4 results in increased positive regulation of microglial cell activation, in Hippocampus, Microglia (PMID 30465881)
- O-1602 compound promotes the reaction [lipopolysaccharide, Escherichia coli O111 B4 results in increased positive regulation of microglial cell activation], in Hippocampus, Microglia (PMID 30465881)
- Plant Extracts inhibits the reaction [lipopolysaccharide, Escherichia coli O111 B4 results in increased positive regulation of microglial cell activation], in Hippocampus (PMID 28984087)
- Plant Extracts inhibits the reaction [lipopolysaccharide, Escherichia coli O111 B4 results in increased positive regulation of microglial cell activation], in Substantia Nigra (PMID 28984087)
- Quercetin inhibits the reaction [lipopolysaccharide, Escherichia coli O111 B4 results in increased positive regulation of microglial cell activation], in Hippocampus (PMID 28984087)
- Quercetin inhibits the reaction [lipopolysaccharide, Escherichia coli O111 B4 results in increased positive regulation of microglial cell activation], in Substantia Nigra (PMID 28984087)
- lipopolysaccharide, Escherichia coli O111 B4 results in increased positive regulation of neutrophil chemotaxis, in Lung (PMID 26213241)
- wogonin inhibits the reaction [lipopolysaccharide, Escherichia coli O111 B4 results in increased positive regulation of neutrophil chemotaxis], in Lung (PMID 26213241)
- lipopolysaccharide, Escherichia coli O111 B4 results in increased positive regulation of neutrophil extravasation, in Lung (PMID 25080890, 38735591)
- Rutin inhibits the reaction [lipopolysaccharide, Escherichia coli O111 B4 results in increased positive regulation of neutrophil extravasation], in Lung (PMID 25080890)
- Dexamethasone inhibits the reaction [lipopolysaccharide, Escherichia coli O111 B4 results in increased positive regulation of NF-kappaB transcription factor activity], in Lung (PMID 25080890)
- Glycyrrhetinic Acid inhibits the reaction [lipopolysaccharide, Escherichia coli O111 B4 results in increased positive regulation of NF-kappaB transcription factor activity], in RAW 264.7 Cells (PMID 28213090)
- IRAK3 protein promotes the reaction [Glycyrrhetinic Acid inhibits the reaction [lipopolysaccharide, Escherichia coli O111 B4 results in increased positive regulation of NF-kappaB transcription factor activity]], in RAW 264.7 Cells (PMID 28213090)
- lipopolysaccharide, Escherichia coli O111 B4 affects positive regulation of NF-kappaB transcription factor activity, in Jejunum, Mucous Membrane (PMID 10896383)
- lipopolysaccharide, Escherichia coli O111 B4 results in increased positive regulation of NF-kappaB transcription factor activity, in Macrophages, Cell Line (PMID 25980587)
- lipopolysaccharide, Escherichia coli O111 B4 results in increased positive regulation of NF-kappaB transcription factor activity, in Lung (PMID 25080890)
- lipopolysaccharide, Escherichia coli O111 B4 results in increased positive regulation of NF-kappaB transcription factor activity, in RAW 264.7 Cells (PMID 28213090, 30523158)
- [lipopolysaccharide, Escherichia coli O111 B4 results in increased positive regulation of protein import into nucleus] which results in increased positive regulation of NF-kappaB transcription factor activity, in Microglia, Cell Line (PMID 28984087)
- LRCH4 protein promotes the reaction [lipopolysaccharide, Escherichia coli O111 B4 results in increased positive regulation of NF-kappaB transcription factor activity], in RAW 264.7 Cells (PMID 30523158)
- [Plant Extracts inhibits the reaction [lipopolysaccharide, Escherichia coli O111 B4 results in increased positive regulation of protein import into nucleus]] which results in increased positive regulation of NF-kappaB transcription factor activity, in Microglia, Cell Line (PMID 28984087)
- Rutin inhibits the reaction [lipopolysaccharide, Escherichia coli O111 B4 results in increased positive regulation of NF-kappaB transcription factor activity], in Lung (PMID 25080890)
- sodium arsenite inhibits the reaction [lipopolysaccharide, Escherichia coli O111 B4 affects positive regulation of NF-kappaB transcription factor activity], in Jejunum, Mucous Membrane (PMID 10896383)
- vinpocetine inhibits the reaction [lipopolysaccharide, Escherichia coli O111 B4 results in increased positive regulation of NF-kappaB transcription factor activity], in Macrophages, Cell Line (PMID 25980587)
- 4-(4-((5-(4,5-dimethyl-2-nitrophenyl)-2-furanyl)methylene)-4,5-dihydro-3-methyl-5-oxo-1H-pyrazol-1-yl)benzoic acid inhibits the reaction [[lipopolysaccharide, Escherichia coli O111 B4 co-treated with IFNG protein] results in increased positive regulation of NIK/NF-kappaB signaling], in Macrophages, Cell Line (PMID 26718586)
- [lipopolysaccharide, Escherichia coli O111 B4 co-treated with IFNG protein] results in increased positive regulation of NIK/NF-kappaB signaling, in Macrophages, Cell Line (PMID 26718586)
- Vorinostat promotes the reaction [[lipopolysaccharide, Escherichia coli O111 B4 co-treated with IFNG protein] results in increased positive regulation of NIK/NF-kappaB signaling], in Macrophages, Cell Line (PMID 26718586)
- alpha-chaconine inhibits the reaction [lipopolysaccharide, Escherichia coli O111 B4 results in increased positive regulation of nitric oxide biosynthetic process], in Macrophages, Cell Line (PMID 25913072)
- Lidocaine inhibits the reaction [lipopolysaccharide, Escherichia coli O111 B4 results in increased positive regulation of nitric oxide biosynthetic process], in RAW 264.7 Cells (PMID 32471037)
- lipopolysaccharide, Escherichia coli O111 B4 affects positive regulation of nitric oxide biosynthetic process, in Macrophages, Cell Line (PMID 23597450)
- lipopolysaccharide, Escherichia coli O111 B4 results in increased positive regulation of nitric oxide biosynthetic process, in Macrophages, Cell Line (PMID 25913072)
- lipopolysaccharide, Escherichia coli O111 B4 results in increased positive regulation of nitric oxide biosynthetic process, in Microglia, Cell Line (PMID 28984087)
- lipopolysaccharide, Escherichia coli O111 B4 results in increased positive regulation of nitric oxide biosynthetic process, in RAW 264.7 Cells (PMID 32471037)
- lipopolysaccharide, Escherichia coli O111 B4 results in increased positive regulation of nitric oxide biosynthetic process, in Macrophages, Peritoneal (PMID 27498155)
- [lipopolysaccharide, Escherichia coli O111 B4 results in increased positive regulation of nitric oxide biosynthetic process] which results in increased secretion of Nitric Oxide, in RAW 264.7 Cells (PMID 32471037)
- neosaxitoxin inhibits the reaction [lipopolysaccharide, Escherichia coli O111 B4 results in increased positive regulation of nitric oxide biosynthetic process], in RAW 264.7 Cells (PMID 32471037)
- Plant Extracts inhibits the reaction [lipopolysaccharide, Escherichia coli O111 B4 results in increased positive regulation of nitric oxide biosynthetic process], in Microglia, Cell Line (PMID 28984087)
- [prunetin results in decreased expression of NOS2 mRNA] inhibits the reaction [lipopolysaccharide, Escherichia coli O111 B4 affects positive regulation of nitric oxide biosynthetic process], in Macrophages, Cell Line (PMID 23597450)
- SR 144528 inhibits the reaction [tetrahydrocannabivarin 9 inhibits the reaction [lipopolysaccharide, Escherichia coli O111 B4 results in increased positive regulation of nitric oxide biosynthetic process]], in Macrophages, Peritoneal (PMID 27498155)
- tetrahydrocannabivarin 9 inhibits the reaction [lipopolysaccharide, Escherichia coli O111 B4 results in increased positive regulation of nitric oxide biosynthetic process], in Macrophages, Peritoneal (PMID 27498155)
- [Aluminum co-treated with Copper] inhibits the reaction [lipopolysaccharide, Escherichia coli O111 B4 results in increased positive regulation of p38MAPK cascade], in Macrophages, Cell Line (PMID 23690655)
- Glycyrrhetinic Acid inhibits the reaction [[lipopolysaccharide, Escherichia coli O111 B4 co-treated with Galactosamine] results in increased positive regulation of p38MAPK cascade], in Liver (PMID 28213090)
- [lipopolysaccharide, Escherichia coli O111 B4 co-treated with Galactosamine] results in increased positive regulation of p38MAPK cascade, in Liver (PMID 28213090)
- lipopolysaccharide, Escherichia coli O111 B4 results in increased positive regulation of p38MAPK cascade, in Macrophages, Cell Line (PMID 23690655, 25913072)
- lipopolysaccharide, Escherichia coli O111 B4 results in increased positive regulation of p38MAPK cascade, in Microglia, Cell Line (PMID 28984087)
- lipopolysaccharide, Escherichia coli O111 B4 results in increased positive regulation of p38MAPK cascade, in RAW 264.7 Cells (PMID 30523158)
- LRCH4 protein promotes the reaction [lipopolysaccharide, Escherichia coli O111 B4 results in increased positive regulation of p38MAPK cascade], in RAW 264.7 Cells (PMID 30523158)
